Possible Homo sapiens genes, matched automatically to the figure's text: SIRT1, STAT3, SOCS3
Possible Mus musculus genes, matched automatically to the figure's text: Sirt1, ac, Stat3, Socs3, Cxcl15

Caption: Schematic diagram of resveratrol (Res)‐mediated suppression of ALI through STAT3/SOCS3 signalling. LPS induces oxidative stress and activates STAT3, subsequently induces IL‐6, IL‐1beta and CXCL15 expression, ultimately causes ALI/ARDS. Activation of STAT3 up‐regulates expression of SOCS3 that negatively suppresses STAT3 signalling‐mediated pro‐inflammatory cytokine expression and maintains a balance between pro‐inflammatory and anti‐inflammatory responses. Res increases the expression and activation of anti‐inflammatory SIRT1 and SOCS3, subsequently lead to lower expression of IL‐6, IL‐1beta and CXCL15
Paper: Resveratrol decreases CD45+CD206− subtype macrophages in LPS‐induced murine acute lung injury by SOCS3 signalling pathway. Lu Hu, et al. J Cell Mol Med. 2019 Dec;23(12):8101-8113. PMC6850919, F8
Pathway figure: Resveratrol (Res)‐mediated suppression of ALI through STAT3/SOCS3 signalling
